One subsystem of Published model iCB925, a genome-scale metabolic model of an organism that the file does not name: 1 reaction and 1 gene.
The model file names no subsystems; reactions are grouped by the subsystem or pathway that their identifiers have in BiGG, VMH, KEGG or MetaCyc, so a group may be only a fragment of its pathway.

- atp + idp <-> adp + itp in the cytoplasm. Nucleoside diphosphate kinase  ATPIDP (EC 2.7.4.6), encoded by Cbei_4232.

Subsystem: Purine metabolism